MNXR150686: linalool,[reduced NADPH---hemoprotein reductase]:oxygen oxidoreductase (8-hydroxylating)

Reaction: linalool (MNXM1483) + 2 [Reduced NADPH---hemoprotein reductase] (MNXM728239) + 2 O2 (MNXM735438) = (6E)-8-oxolinalool (MNXM3401) + 2 [Oxidized NADPH---hemoprotein reductase] (MNXM729103) + 3 H2O (WATER)
Not balanced or not checked.
EC numbers: 1.14.14.84 (linalool 8-monooxygenase)

The same reaction in each source database:
- KEGG R09925 (linalool,[reduced NADPH---hemoprotein reductase]:oxygen oxidoreductase (8-hydroxylating)): Linalool + 2 [Reduced NADPH---hemoprotein reductase] + 2 Oxygen <=> (6E)-8-Oxolinalool + 2 [Oxidized NADPH---hemoprotein reductase] + 3 H2O
